PI Metabolism

Organism: Homo sapiens
Source: Reactome R-HSA-1483255; GO: phospholipid metabolic process (GO:0006644)

Parent pathway: Phospholipid metabolism
Sub-pathways:
- Synthesis of PIPs at the ER membrane
- Synthesis of PIPs at the late endosome membrane
- Glycerophospholipid catabolism
- Synthesis of PIPs at the early endosome membrane
- PIPs transport between plasma and early endosome membranes
- PIPs transport between Golgi and plasma membranes
- Synthesis of PIPs at the Golgi membrane
- Synthesis of PIPs in the nucleus
- Synthesis of PIPs at the plasma membrane
- PIPs transport between early and late endosome membranes
- PIPs transport between late endosome and Golgi membranes
- PIPs transport between early endosome and Golgi membranes
- PI and PC transport between ER and Golgi membranes

Phosphatidylinositol (PI), a membrane phospholipid, can be reversibly phosphorylated at the 3, 4, and 5 positions of the inositol ring to generate seven phosphoinositides: phosphatidylinositol 3-phosphate (PI3P), phosphatidylinositol 4-phosphate (PI4P), phosphatidylinositol 5-phosphate (PI5P), phosphatidylinositol 3,4-bisphosphate PI(3,4)P2, phosphatidylinositol 4,5-bisphosphate PI(4,5)P2, phosphatidylinositol 3,5-bisphosphate PI(3,5)P2, and phosphatidylinositol 3,4,5-trisphosphate (PI(3,4,5)P3). These seven phosphoinositides, which are heterogeneously distributed within cells, can serve as signature components of different intracellular compartment membranes and so help to mediate specificity of membrane interactions. Phosphoinositide levels are tightly regulated spatially and temporally by the action of various kinases and phosphatases whilst PI(4,5)P2 is also a substrate for phospholipase C. The differential localisation of each of these enzymes on specific compartment membranes ensures maintenance of the heterogeneous distribution of phosphoinositides despite the continuous membrane flow from one compartment to another.
PI is primarily synthesised in the endoplasmic reticulum from where the phospholipid is exported to other compartments via membrane traffic or via cytosolic phospholipid transfer proteins. Phosphorylation of PI to PI4P primarily occurs in the Golgi, where PI4P plays an important role in the biogenesis of transport vesicles such as the secretory vesicle involved in its transport to the plasma membrane. At this place, PI4P has a major function acting as a precursor of PI(4,5)P2, which is located predominantly at this membrane. PI(4,5)P2 binds and regulates a wide range of proteins that function on the cell surface and serves as a precursor for second messengers. Additionally, it helps define this membrane as a target for secretory vesicles, functions as a coreceptor in endocytic processes, and functions as a cofactor for actin nucleation.
At the plasma membrane, PI(4,5)P2 is further phosphorylated to PI(3,4,5)P3, another phosphoinositide with important signalling functions including stimulating cell survival and proliferation. The inositol 3-phosphatase, phosphatase and tensin homolog (PTEN) regenerates PI(4,5)P2, while the 5-phosphatases convert PI(3,4,5)P3 into the phosphoinositide, PI(3,4)P2, propagating the signal initiated by PI(3,4,5)P3. PI(3,4)P2 is further dephosphorylated in the endocytic pathway by inositol 4-phosphatases to PI3P, the signature phosphoinositide of the early endosomal compartment and a ligand for numerous endosomal proteins. However, the bulk of PI3P is generated directly in the endosomes by phosphorylation of PI. The subsequent endosomal phosphorylation of PI3P to PI(3,5)P2 is believed to generate docking sites for recruitment of cytosolic factors responsible for the control of outgoing traffic from the endosomes. The main localisation and function of the low abundance phosphoinositide PI5P, that can be generated by several pathways, remains to be determined (Krauss & Haucke 2007, Leventis & Grinstein 2010, Roth 2004, Gees et al. 2010, De Matteis & Godi 2004, van Meer et al. 2008, Vicinanza et al. 2008, Lemmon 2008, Kutaleladze 2010, Robinson & Dixon 2006, Blero et al. 2007, Liu & Bankaitis 2010, McCrea & De Camilli 2009, Vicinanza et al. 2008, Di Paolo & De Camilli, 2006).
PMID: 15170460, 16828287, 18726176, 18216768, 20043944, 19196647, 17330069, 18784754, 20192774, 17605038, 20559318, 17035995, 18216767, 15269334, 20861159

Steps:

1. TNFAIP8 proteins transfer PI(4,5)P2, PI(3,4,5)P3 from cytosolic vesicles to plasma membrane
The tumor necrosis factor alpha-induced protein 8 family are all thought to be related to carcinogenesis (Lou & Liu 2011). TNFAIP8 and TNFAIP8L1 (aka TIPE1) may play roles in oncogenesis and TNFAIP8L2 (aka TIPE2) is an essential negative regulator of both innate and adaptive immunity and may play an important role in the development of inflammatory diseases. TNFAIP8L3 (aka TIPE3) is an important regulator of tumorigenesis through its activation of phospholipid signaling (Fayngerts et al. 2014). TNFAIP8 proteins are cytosolic proteins that contain a large hydrophobic cavity that is occupied by a phospholipid-like molecule. Although TNFAIP8 proteins can transport many phospholipids, they are thought to preferentially transport phosphoinositol-4,5-bisphosphate (PI(4,5)P2) and phosphoinositol-3,4,5-trisphosphate (PI(3,4,5)P3) from cytoplasmic vesicle membranes to the plasma membrane (Moniz & Vanhaesebroeck 2014, Cui et al. 2015). TNFAIP8L3 is highly expressed in most human carcinoma cell lines and more than half of human cancers have aberrantly upregulated phosphoinositide signals. How phospholipid signals are controlled during tumorigenesis is not fully understood (Fayngerts et al. 2014).
Reaction: PI(4,5)P2, PI(3,4,5)P3 [cytoplasmic vesicle membrane] → PI(4,5)P2, PI(3,4,5)P3 [plasma membrane]
Enzyme or catalyst: TNFAIP8 proteins [cytosol], phosphatidylinositol transfer activity
Where:
  PI(4,5)P2, PI(3,4,5)P3 = any of PIP3, PIP2
  PIP3 = 1-phosphatidyl-1D-myo-inositol 3,4,5-trisphosphate(7-)
  PIP2 = 1-phosphatidyl-1D-myo-inositol 4,5-bisphosphate(5-)
  TNFAIP8 proteins = any of TNFAIP8L3 (TIPE3), TNFAIP8, TNFAIP8L1 (TIPE1), TNFAIP8L2 (TIPE2)
PMID: 25242044, 25479791, 25314070, 21924498

Genes (sub-pathways included) (84): ARF1, ARF3, BMX, ENPP6, FIG4, GDE1, GDPD1, GDPD3, GDPD5, INPP4A, INPP4B, INPP5D, INPP5E, INPP5F, INPP5J, INPP5K, INPPL1, MTM1, MTMR1, MTMR10, MTMR12, MTMR14, MTMR2, MTMR3, MTMR4, MTMR6, MTMR7, MTMR8, MTMR9, OCRL, PI4K2A, PI4K2B, PI4KA, PI4KB, PIK3C2A, PIK3C2B, PIK3C2G, PIK3C3, PIK3CA, PIK3CB, PIK3CD, PIK3CG, PIK3R1, PIK3R2, PIK3R3, PIK3R4, PIK3R5, PIK3R6, PIKFYVE, PIP4K2A, PIP4K2B, PIP4K2C, PIP4P1, PIP5K1A, PIP5K1B, PIP5K1C, PITPNB, PLEKHA1, PLEKHA2, PLEKHA3, PLEKHA4, PLEKHA5, PLEKHA6, PLEKHA8, PNPLA6, PNPLA7, PTEN, PTPN13, RAB14, RAB4A, RAB5A, RUFY1, SACM1L, SBF1, SBF2, SYNJ1, SYNJ2, TIPE1, TIPE2, TIPE3, TNFAIP8, TPTE, TPTE2, VAC14